Caption: Proposed model for the thermodynamic cycle observed for the triplet repeat oligonucleotides. Pathway A is determined only for the hairpins in isolation, which is indicated by the dashed arrows. The equilibrium for pathway B is shifted so far onto the side of the duplex that the reverse reaction (duplex to hairpin) is never observed, as indicated by the crossed arrow.
Paper: Conformational energetics of stable and metastable states formed by DNA triplet repeat oligonucleotides: Implications for triplet expansion diseases. J. Völker, et al. Proc Natl Acad Sci U S A. 2002 Nov 12;99(23):14700-14705. PMC137482, S2
Pathway figure: Proposed model for the thermodynamic cycle observed for the triplet repeat oligonucleotides
